MNXR100688: Heptadecanoate exchange

Reaction: heptadecanoate [side 1] = heptadecanoate [side 2]
Mass and charge balanced. Transport between compartments.
Compounds:
- heptadecanoate (MNXM11802; chebi:32366), C17H33O2, charge -1, SMILES CCCCCCCCCCCCCCCCC(=O)[O-]

The same reaction in each source database:
- BiGG EX_hpdca_e (Heptadecanoate exchange): Heptadecanoate  C170  C17H33O2 [model boundary] = Heptadecanoate  C170  C17H33O2 [extracellular]
- BiGG HPDCAt (Fatty acid transport via diffusion): Heptadecanoate  C170  C17H33O2 [cytosol] = Heptadecanoate  C170  C17H33O2 [extracellular]
- VMH HMR_9781: margarate [lysosome] => margarate [cytosol]
- VMH HPDCAt: margarate [extracellular] => margarate [cytosol]
